Participants:
- 1-(9Z-octadecenoyl)-glycerol [1-oleoylglycerol]: CHEBI:75342; formula C21H40O4, charge 0; SMILES CCCCCCCC/C=C\CCCCCCCC(=O)OCC(O)CO
- (9Z)-octadecenoyl-CoA [oleoyl-CoA(4−)]: CHEBI:57387; formula C39H64N7O17P3S, charge -4; SMILES CCCCCCCC/C=C\CCCCCCCC(=O)SCCNC(=O)CCNC(=O)[C@H](O)C(C)(C)COP(=O)([O-])OP(=O)([O-])OC[C@H]1O[C@@H](n2cnc3c(N)ncnc32)[C@H](O)[C@@H]1OP(=O)([O-])[O-]
- 1,3-di-(9Z-octadecenoyl)-glycerol [1,3-dioleoylglycerol]: CHEBI:75735; formula C39H72O5, charge 0; SMILES CCCCCCCC/C=C\CCCCCCCC(=O)OCC(O)COC(=O)CCCCCCC/C=C\CCCCCCCC
- CoA [coenzyme A(4−)]: CHEBI:57287; formula C21H32N7O16P3S, charge -4; SMILES CC(C)(COP(=O)([O-])OP(=O)([O-])OC[C@H]1O[C@@H](n2cnc3c(N)ncnc32)[C@H](O)[C@@H]1OP(=O)([O-])[O-])[C@@H](O)C(=O)NCCC(=O)NCCS
Reaction SMILES (left to right): CCCCCCCC/C=C\CCCCCCCC(=O)OCC(O)CO.CCCCCCCC/C=C\CCCCCCCC(=O)SCCNC(=O)CCNC(=O)[C@H](O)C(C)(C)COP(=O)([O-])OP(=O)([O-])OC[C@H]1O[C@@H](N2C=NC3=C2N=CN=C3N)[C@H](O)[C@@H]1OP(=O)([O-])[O-]>>CCCCCCCC/C=C\CCCCCCCC(=O)OCC(O)COC(=O)CCCCCCC/C=C\CCCCCCCC.CC(C)(COP(=O)([O-])OP(=O)([O-])OC[C@H]1O[C@@H](N2C=NC3=C2N=CN=C3N)[C@H](O)[C@@H]1OP(=O)([O-])[O-])[C@@H](O)C(=O)NCCC(=O)NCCS
Status: approved, chemically balanced.

Literature: PMID:12621063, PMID:12730219

These participants make up RHEA:77567: 1-(9Z-octadecenoyl)-glycerol + (9Z)-octadecenoyl-CoA = 1,3-di-(9Z-octadecenoyl)-glycerol + CoA
Specific form of: a 1-acylglycerol + an acyl-CoA = a 1,3-diacylglycerol + CoA (RHEA:77571)
General form of 1 reaction(s):
- 1-(9Z-octadecenoyl)-sn-glycerol + (9Z)-octadecenoyl-CoA = 1,3-di-(9Z-octadecenoyl)-glycerol + CoA (RHEA:77267)
